8'-apo-beta-carotenol:O2 oxidoreductase
KEGG reaction R08889

Equation
8'-apo-beta-Carotenol + Oxygen <=> 14'-apo-beta-Carotenal + 7-Hydroxy-6-methylhepta-3,5-dienal

Compounds
* Oxygen (C00007, O2)
* 8'-apo-beta-Carotenol (C06733, C30H42O)
* 14'-apo-beta-Carotenal (C06734, C22H30O)
* 7-Hydroxy-6-methylhepta-3,5-dienal (C18011, C8H12O2)

Substrate-product pairs
* 8'-apo-beta-Carotenol / 14'-apo-beta-Carotenal (RC01329)

Enzymes
* 1.13.12.13 Oplophorus-luciferin 2-monooxygenase (EC 1.13.11.67)

Cross-references
* RHEA: 26026
